L-arabinan degradation

Organisms with evidence: not recorded in this copy
Source: MetaCyc

Reactions in order:
1. an L-arabinan => an α(1,5)-L-arabinan (RXN-14891)
   no enzyme is linked to this step in the database
2. an α(1,5)-L-arabinan => α-L-arabinofuranose (RXN-14892)
   no enzyme is linked to this step in the database

Identifier: PWY-6790
Pathway class: Glycan Degradation
Expected taxonomic range: Bacteria; Fungi
